# Ubiquitin E3 ligase (SKP1A, FBXW2, CUL1)

Organism: Homo sapiens
Source: CORUM
Purification: anti tag coimmunoprecipitation
Reference: PMID 15640526

The GCM proteins GCMa/1 and GCMb/2 are novel zinc-containing transcription factors critical for glial cell differentiation in fly and for placental as well as parathyroid gland development in mouse. Experiments identify the SCF(hFBW2) E3 complex as the key machinery that targets hGCMa to the ubiquitin-proteasome degradation system.

Subunits (3):
- CUL1 (cullin 1): Cullin-1
- FBXW2 (F-box and WD repeat domain containing 2): F-box/WD repeat-containing protein 2
- SKP1 (S-phase kinase associated protein 1): S-phase kinase-associated protein 1

Synonyms: SCF(hFBW2) E3 complex
Functions: protein binding; cytoplasm; ubiquitin-dependent protein catabolic process; protein ubiquitination; thyroid gland development; proteasome-mediated ubiquitin-dependent protein catabolic process
